MNXR117302: 3,5,3'-triiodo-L-thyronine 3'-deiodinase

Reaction: 3,3',5-triiodo-L-thyronine (MNXM1013) + a reduced two electron carrier (MNXM36) = iodide (MNXM1371248) + 3,5-diiodo-L-thyronine (MNXM740423) + Acceptor (MNXM8975)
Not balanced or not checked.

The same reaction in each source database:
- MetaCyc RXN-12034 (3,5,3'-triiodo-L-thyronine 3'-deiodinase): 3,5,3'-triiodo-L-thyronine + a reduced two electron carrier => 3,5-diiodothyronine + an oxidized electron carrier + iodide + H+
- ModelSEED rxn22331 (3,5,3'-triiodo-L-thyronine 3'-deiodinase; RXN-12034.c): T3 + Donor-H2 = H+ + I- + Acceptor + 3,5-diiodo-L-thyronine
